Enzyme: Delta12 acyl-lipid conjugase (11E,13E-forming)
EC 1.14.19.33
Class: Oxidoreductases > Acting on paired donors, with incorporation or reduction of molecular oxygen > With oxidation of a pair of donors resulting in the reduction of O2 to two molecules of water
Systematic name: Delta12 acyl-lipid,ferrocytochrome-b5:oxygen 11,14 allylic oxidase (11E,13E-forming)
Also called: fatty acid Delta12-conjugase (ambiguous); FADX (gene name)

## Reaction
(1) a linoleoyl-[glycerolipid] + 2 ferrocytochrome b5 + O2 + 2 H+ = an alpha-eleostearoyl-[glycerolipid] + 2 ferricytochrome b5 + 2 H2O
(2) a gamma-linolenoyl-[glycerolipid] + 2 ferrocytochrome b5 + O2 + 2 H+ = an alpha-parinaroyl-[glycerolipid] + 2 ferricytochrome b5 + 2 H2O

## Substrates
linoleoyl-[glycerolipid]; ferrocytochrome b5; O2; H+; gamma-linolenoyl-[glycerolipid]

## Products
alpha-eleostearoyl-[glycerolipid]; ferricytochrome b5; H2O; alpha-parinaroyl-[glycerolipid]

## Comment
The enzyme, characterized from the plants Impatiens balsamina, Momordica charantia (bitter gourd) and Vernicia fordii (tung tree), converts a single cis double bond at carbon 12 to two conjugated trans bonds at positions 11 and 13. The enzyme from Vernicia fordii can also act as a 12(E) desaturase when acting on the monounsaturated fatty acids oleate and palmitoleate. cf. EC 1.14.19.16, linoleoyl-lipid Delta12 conjugase (11E,13Z-forming).

## Orthologs
Delta12 acyl-lipid conjugase (11E,13E-forming) / acyl-lipid (9+3)-(E)-desaturase (FADX, K21736)

## History
EC 1.14.19.33 created 2015

## References
Cahoon EB et al. Biosynthetic origin of conjugated double bonds: production of fatty acid components of high-value drying oils in transgenic soybean embryos. Proc Natl Acad Sci U S A 96:12935-40 (1999) PMID:10536026
Dyer JM et al. Molecular analysis of a bifunctional fatty acid conjugase/desaturase from tung. Implications for the evolution of plant fatty acid diversity. Plant Physiol 130:2027-38 (2002) PMID:12481086
